iY75_1357: Transport
Organism: Escherichia coli str. K-12 substr. W3110
15 reactions and 14 genes.

1. Myo-inositol transport (INOSTtpp)
   H+ [periplasm] + Myo-Inositol [periplasm] -> H+ [cytosol] + Myo-Inositol [cytosol]

2. Inositol transport in via proton symport (INSTt2)
   H+ [extracellular space] + Myo-Inositol [extracellular space] <-> H+ [cytosol] + Myo-Inositol [cytosol]

3. Chitobiose transport via PTS (CHITOBpts)
   Chitobiose [periplasm] + Phosphoenolpyruvate [cytosol] -> Chitobiose-6-phosphate [cytosol] + Pyruvate [cytosol]
   Genes: Y7U_RS09095 and Y7U_RS09105 and Y7U_RS09100 and Y7U_RS12640 and Y7U_RS12645 Closed in the default model.

4. Glycine betaine transport via proton symport (periplasm) (GLYBt2pp_copy2)
   Glycine betaine [periplasm] + H+ [periplasm] <-> Glycine betaine [cytosol] + H+ [cytosol]
   Genes: Y7U_RS21375

5. Tricarballylate transport into periplasm (TCBt2ex)
   Tricarballylate [extracellular space] -> Tricarballylate [periplasm]

6. Hexadecanoate transport via proton symport (HDCAt2pp)
   H+ [periplasm] + Hexadecanoate (n-C16:0) [periplasm] -> H+ [cytosol] + Hexadecanoate (n-C16:0) [cytosol]
   Genes: Y7U_RS12265

7. Nicotinamide riboside transport (RNAMtpp)
   N Ribosylnicotinamide [periplasm] -> N Ribosylnicotinamide [cytosol]
   Genes: Y7U_RS03905

8. Octadecanoate transport via proton symport (OCDCAt2pp)
   H+ [periplasm] + Octadecanoate (n-C18:0) [periplasm] -> H+ [cytosol] + Octadecanoate (n-C18:0) [cytosol]
   Genes: Y7U_RS12275

9. Octadecenoate transport via proton symport (OCDCEAt2pp)
   H+ [periplasm] + Octadecenoate (n-C18:1) [periplasm] -> H+ [cytosol] + Octadecenoate (n-C18:1) [cytosol]
   Genes: Y7U_RS12275

10. Tetradecanoate transport via proton symport (TTDCAt2pp)
   H+ [periplasm] + Tetradecanoate (n-C14:0) [periplasm] -> H+ [cytosol] + Tetradecanoate (n-C14:0) [cytosol]
   Genes: Y7U_RS12280

11. Dodecanoate transport via proton symport (DDCAt2pp)
   Dodecanoate (n-C12:0) [periplasm] + H+ [periplasm] -> Dodecanoate (n-C12:0) [cytosol] + H+ [cytosol]
   Genes: Y7U_RS12280

12. 1-deoxy-d-xyluose transport (DXYLUDtex)
   1-deoxy-D-xylulose [extracellular space] <-> 1-deoxy-D-xylulose [periplasm]
   Genes: Y7U_RS01230 or Y7U_RS07240 or Y7U_RS11575

13. L-gulonate transport (GULNLtex)
   L-gulonate [extracellular space] <-> L-gulonate [periplasm]
   Genes: Y7U_RS01230 or Y7U_RS07240 or Y7U_RS11575

14. L-leucine transport in via sodium symport (LEUt4rpp)
   L-Leucine [periplasm] + Sodium [periplasm] <-> L-Leucine [cytosol] + Sodium [cytosol]
   Genes: Y7U_RS02065

15. 4-hydroxy-L-threonine transport (4HTHRtex)
   4-Hydroxy-L-threonine [extracellular space] <-> 4-Hydroxy-L-threonine [periplasm]
   Genes: Y7U_RS01230 or Y7U_RS07240 or Y7U_RS11575